triclosan resistance

Organisms with evidence: Streptococcus pneumoniae, Vibrio cholerae
Source: MetaCyc

Reaction steps:
1. a 2,3,4-saturated fatty acyl-[acp] + NAD+ => a trans-2-enoyl-[acyl-carrier protein] + NADH + H+ (EC 1.3.1.M3; RXN-17126)
   enzyme: enoyl-[acyl-carrier-protein] reductase (NADH) [Streptococcus pneumoniae], encoded by fabK (Q9FBC5)
   enzyme: enoyl-[acyl-carrier-protein] reductase (NADH) [Vibrio cholerae], encoded by fabV (B1P0R8)

Genes (2): fabK, fabV

Identifier: PWY-7096
Pathway class: Antibiotic Resistance
Expected taxonomic range: Bacteria
